# DZIP1
Organism: Homo sapiens
Identifier: Q86YF9
Protein name: Cilium assembly protein DZIP1

Regulation collected from pathway and interaction resources:
- GSK3B (Glycogen synthase kinase-3 beta) activates DZIP1 [SIGNOR; PMID 25860027]
- Binding partners, no direction known: DAZ1 [HPRD, SPIKE; PMID 15081113, 12511597, 17145710]; PPP2R5A [HINT, HuRI, IntAct; PMID 21878643, 32296183]

Intercellular roles and location: intracellular